bisphenol A degradation (MetaCyc pathway; reactions matched in BKMS-react)

1. 4'-hydroxyacetophenone + NADH + H+ = (S)-4-(1-hydroxyethyl)phenol + NAD+
   enzyme: 4-hydroxyacetophenone monooxygenase (EC 1.14.13.84);  (EC 1.1.1); (S)-1-phenylethanol dehydrogenase (EC 1.1.1.311); (S)-specific secondary alcohol dehydrogenase (EC 1.1.1.B3)
   note: 1-(4'-hydroxyphenyl)ethanol dehydrogenase; natural substrates
   ids: KEGG R06891; MetaCyc RXN-9832; SABIO-RK 8917; BRENDA BS438878
2. bisphenol A + dioxygen + NADPH + H+ = 1,2-bis(4-hydroxyphenyl)-2-propanol + NADP+ + H2O
   enzyme:  (EC 1.14.13.M17)
   note: natural substrates
   ids: MetaCyc RXN-17421
3. 4,4'-(1E)-prop-1-ene-1,2-diyldiphenol + H2O + dioxygen = S-1-(4-hydroxyphenyl)-ethanol + 4-hydroxybenzoate + H+
   enzyme: no enzyme assigned
   note: This transformation, predicted to occur during the degradation of |FRAME: CPD-18833| |CITS: [26390302]|, is likely to be the sum of two enzymatic activities - a dioxygenase and a hydrolase.; natural substrates
   ids: MetaCyc RXN-17423
4. 1,2-Bis(4-hydroxyphenyl)-2-propanol <=> 4,4'-Dihydroxy-alpha-methylstilbene + H2O
   enzyme:  (EC 4.2.1)
   note: 1,2-bis(4-hydroxyphenyl)-2-proponol reductase; natural substrates
   ids: KEGG R06885; MetaCyc RXN-17422
5. 4-hydroxybenzoate + NADPH + H+ + O2 = 3,4-dihydroxybenzoate + NADP+ + H2O
   enzyme: 4-hydroxybenzoate 3-monooxygenase (EC 1.14.13.2); 4-hydroxybenzoate 3-monooxygenase [NAD(P)H] (EC 1.14.13.33)
   note: NADH (ec 1.14.13.33, see R1296); natural substrates
   ids: KEGG R01298; MetaCyc 1.14.13.33-RXN,4-HYDROXYBENZOATE-3-MONOOXYGENASE-RXN; BRENDA BR36759
Gene names in square brackets are Swiss-Prot proteins with that EC number.